MNXR114572: reaction in the MetaNetX namespace

Reaction: Reduced acceptor + paromamine + S-adenosyl-L-methionine = 5'-deoxyadenosine + 4'-oxolividamine + L-methionine + Acceptor + H2O
Not balanced or not checked.

The same reaction in each source database:
- KEGG R11274: Paromamine + S-Adenosyl-L-methionine + Reduced acceptor <=> 4'-Oxolividamine + L-Methionine + 5'-Deoxyadenosine + Acceptor + H2O
